# Picrasin B
KEGG compound C17050
Also called: Nigakilactone I

[Properties]
  Formula: C21H28O6
  Exact mass: 376.1886
  Mol weight: 376.44

[Classification]
  Phytochemical compounds > Terpenoids > Triterpenoids (C30) > Dammarenes

[Cross-references]
  CAS: 26121-56-2
  PubChem: 96023528
  ChEBI: 80890
  J-GLOBAL: J34.238F
